Cyclic 2,3-diphosphoglycerate biosynthesis in Methanococcus maripaludis (strain DSM 14266 / JCM 13030 / NBRC 101832 / S2 / LL)

Class: Thermoadapter biosynthesis

Sub-pathway: cyclic 2,3-diphosphoglycerate from 2-phospho-D-glycerate
Step 1 of 2: 2-phosphoglycerate kinase, gene pgk2 (MMP1431), UniProt Q6LXC1, EC 2.7.2.16
  (2R)-2-phosphoglycerate + ATP = (2R)-2,3-bisphosphoglycerate + ADP + H(+) [RHEA:42408]
  Cofactors: a divalent metal cation
  Function: Catalyzes the phosphorylation of 2-phosphoglycerate to 2,3-diphosphoglycerate. Involved in the biosynthesis of cyclic 2,3-bisphosphoglycerate, a thermoprotectant.
  Evidence for the pathway: by sequence model
